Equation: N-terminal L-methionyl-L-tyrosyl-[protein] + acetyl-CoA = N-terminal N(alpha)-acetyl-L-methionyl-L-tyrosyl-[protein] + CoA + H(+)
Left side:
- N-terminal L-methionyl-L-tyrosyl-[protein]: GENERIC:12717; reactive part N-terminal L-methionyl-L-tyrosine residue (CHEBI:133385)
- acetyl-CoA [acetyl-CoA(4−)]: CHEBI:57288; formula C23H34N7O17P3S, charge -4; SMILES CC(=O)SCCNC(=O)CCNC(=O)[C@H](O)C(C)(C)COP(=O)([O-])OP(=O)([O-])OC[C@H]1O[C@@H](n2cnc3c(N)ncnc32)[C@H](O)[C@@H]1OP(=O)([O-])[O-]
Right side:
- N-terminal N(alpha)-acetyl-L-methionyl-L-tyrosyl-[protein]: GENERIC:12718; reactive part N-terminal N(alpha)-acetyl-L-methionyl-L-tyrosine residue (CHEBI:133384)
- CoA [coenzyme A(4−)]: CHEBI:57287; formula C21H32N7O16P3S, charge -4; SMILES CC(C)(COP(=O)([O-])OP(=O)([O-])OC[C@H]1O[C@@H](n2cnc3c(N)ncnc32)[C@H](O)[C@@H]1OP(=O)([O-])[O-])[C@@H](O)C(=O)NCCC(=O)NCCS
- H(+) [hydron]: CHEBI:15378; formula H, charge 1; SMILES [H+]
Reaction SMILES (left to right): *C(=O)[C@H](CC1=CC=C(O)C=C1)NC(=O)[C@@H]([NH3+])CCSC.CC(=O)SCCNC(=O)CCNC(=O)[C@H](O)C(C)(C)COP(=O)([O-])OP(=O)([O-])OC[C@H]1O[C@@H](N2C=NC3=C2N=CN=C3N)[C@H](O)[C@@H]1OP(=O)([O-])[O-]>>*C(=O)[C@H](CC1=CC=C(O)C=C1)NC(=O)[C@H](CCSC)NC(C)=O.CC(C)(COP(=O)([O-])OP(=O)([O-])OC[C@H]1O[C@@H](N2C=NC3=C2N=CN=C3N)[C@H](O)[C@@H]1OP(=O)([O-])[O-])[C@@H](O)C(=O)NCCC(=O)NCCS.[H+]
Status: approved, chemically balanced.
Specific form of: N-terminal L-methionyl-[protein] + acetyl-CoA = N-terminal N(alpha)-acetyl-L-methionyl-[protein] + CoA + H(+) (RHEA:75239)

Enzymes curated in Swiss-Prot (17 proteins, 12 organisms):
- Homo sapiens (Human): NAA30 (Q147X3; experimental; PMID:19398576, PMID:37891180); NAA50 (Q9GZZ1; experimental; PMID:19744929, PMID:21900231, PMID:22311970, PMID:27484799)
- Mycobacterium tuberculosis (strain ATCC 25618 / H37Rv): rimI (I6YG32; experimental; PMID:27353550)
- Saccharomyces cerevisiae (strain ATCC 204508 / S288c) (Baker's yeast): MAK3 (Q03503; by similarity); NAT5 (Q08689; experimental; PMID:25886145)
- Arabidopsis thaliana (Mouse-ear cress): MAK3 (O80438; curator inference; PMID:12897255)
- Bos taurus (Bovine): NAA50 (Q0IIJ0; by similarity)
- Danio rerio (Zebrafish) (Brachydanio rerio): naa50 (Q6DBY2; by similarity)
- Drosophila melanogaster (Fruit fly): Naa30A (Q95RC0; by similarity); san (Q9NHD5; by similarity)
- Mus musculus (Mouse): Naa50 (Q6PGB6; by similarity); Naa30 (Q8CES0; by similarity)
- Pongo abelii (Sumatran orangutan) (Pongo pygmaeus abelii): NAA50 (Q5RF28; by similarity)
- Schizosaccharomyces pombe (strain 972 / ATCC 24843) (Fission yeast): naa30 (O74311; by similarity)
- Xenopus laevis (African clawed frog): naa30 (Q0IHH1; by similarity); naa50 (Q6GP53; by similarity)
- Xenopus tropicalis (Western clawed frog) (Silurana tropicalis): naa50 (Q5XGA9; by similarity)

Literature: PMID:12897255, PMID:11274203, PMID:12890471, PMID:19398576, PMID:16484612, PMID:27353550

Enzyme classification: EC 2.3.1.256, N-terminal methionine N(alpha)-acetyltransferase NatC; EC 2.3.1.258, N-terminal methionine N(alpha)-acetyltransferase NatE
Gene Ontology function: GO:0120518 protein N-terminal-methionine acetyltransferase activity
Cross-references: MetaCyc RXN-17858
Rhea entry RHEA:50532.
